indole-3-acetate inactivation II

Source: MetaCyc pathway diagram

Identifier: PWY-1962

Processes:
1. IAA-Asp => 2-oxindole-3-acetyl-L-aspartate
2. 2-oxindole-3-acetyl-L-aspartate + H2O => 2-oxoindole-3-acetate + asp
3. asp + ATP + (indol-3-yl)acetate => IAA-Asp + diphosphate + AMP + H+
   catalysed by: indole-3-acetyl amido synthetase; indole-3-acetyl-amido synthetase
4. (indol-3-yl)acetate + H2O + A => 2-oxoindole-3-acetate + A(H2)
   catalysed by: indole-3-acetic acid oxidase
